Type: protein
Organism: Homo sapiens

Curated causal relations that act on it:
- CDK1 (Cyclin-dependent kinase 1) acts, with unknown effect, on [this protein] by phosphorylation at Ser133 (APQTQHVsPMRQVEP).
  Evidence (PMID 12551973; Homo sapiens): The sequence flanking ser-133 of ef-1delta completely matches the consensus phosphorylation site for a cellular protein kinase, cdc2, and in vitro kinase assays revealed that purified cdc2 phosphorylates ser-133 of ef-1delta.
- CSNK2A1 (Casein kinase II subunit alpha) acts, with unknown effect, on [this protein] by phosphorylation at Ser162 (DDIDLFGsDNEEEDK).
  Evidence (PMID 21936567; Homo sapiens, HeLa cell): Direct phosphorylation of [this protein] by ck2 was shown by performing ck2 assays with [this protein] -flag from hela cells. Dramatic increases in [this protein] phosphorylation following _-phosphatase treatment and phospho- [this protein] antibody recognizing [this protein] ps162 indicated phosphorylation at the ck2 site in cells.

Regulated entity: EEF1D
Identifier: P29692
Protein name: Elongation factor 1-delta